MSC (Homo sapiens): relations recorded in Comparative Toxicogenomics Database
Pathway Commons computed the links between genes from records about chemicals. Many just mean that two genes share a chemical or a treatment in the cited papers.

MSC has its expression controlled by TGFB1 [PMID 30165855].
MSC is affected by 17beta-estradiol [PMID 30165855]; 2,2',4,4'-Tetrabromodiphenyl ether [PMID 23146750]; 4,4'-sulfonyldiphenol [PMID 31601247]; Arsenic Trioxide [PMID 15761015]; CGP 52608 [PMID 28238834]; N(alpha)-methyl-L-tryptophan [PMID 31054353]; S-(1,2-dichlorovinyl)-L-cysteine [PMID 35811015]; aflatoxin B1 [PMID 27153756]; arsenite(3-) [PMID 23974009]; benzo[a]pyrene [PMID 20064835, 22316170, 27901495]; bisphenol A [PMID 25181051, 29275510, 30951980, 31601247, 33391824]; butanal [PMID 26079696]; cisplatin [PMID 27392435]; crocidolite asbestos [PMID 25757056]; cyclosporin A [PMID 20106945]; disodium selenite [PMID 24383545]; doxorubicin [PMID 29803840]; ethyl methanesulfonate [PMID 23649840]; fulvestrant [PMID 31601247]; iron dichloride [PMID 35984750]; lipopolysaccharide [PMID 35811015]; methcathinone [PMID 22303338]; methyl methanesulfonate [PMID 23649840]; nickel sulfate [PMID 22714537]; paracetamol [PMID 29067470].
MSC is affected by pentanal [PMID 26079696]; perfluorononanoic acid [PMID 32588087]; phenobarbital [PMID 19159669]; potassium chromate [PMID 22714537]; sodium arsenite [PMID 22714537]; sulforaphane [PMID 26833863].
MSC is in a complex with RORA.